A model for Al3+-induced signaling leading to oxidative cell death and its inhibition by Zn2+ in model plant cells
Zinc-Dependent Protection of Tobacco and Rice Cells From Aluminum-Induced Superoxide-Mediated Cytotoxicity. Cun Lin, et al. Front Plant Sci. 2015;6:1079. PMC4664629, F9

A model for Al3+-induced signaling leading to oxidative cell death and its inhibition by Zn2+ in model plant cells. Knowledge from present experiments using the aequorin-expressing cell lines of tobacco (BY-2) were strengthened by previously reported models. As suggested in the cells of Arabidopsis thaliana (), SA signaling pathway is activated in the downstream of ROS such as O2•– (and possibly of calcium signaling). The loop of ROS-stimulated the SA signaling and expression of NADPH oxidase which produces further ROS, may eventually lead to development of cell death. Zinc may block the loop by interfering the NADPH oxidase-catalyzed ROS production similarly to the model for lanthanide-induced oxidative burst and cell death in tobacco cells (). Arrows indicate the stimulation and the T-shaped lines indicate the steps inhibited by agent indicated. The numbers and the symbol “C” in small brackets next to arrows or T-shaped lines denote the source of knowledge, namely; C, data confirmed here; 1, ; BY-2 cells); 2, ; BY-2 cells); 3, ; BY-2 cells); 4, ; Arabidopsis thaliana); 5, ; BY-2 cells); 6, ; BY-2 cells); 7, ; review on higher plants).
